MetaCyc pathway: 1,5-anhydrofructose degradation

11 reactions in ModelSEED biochemistry, ordered through shared intermediates.

1. rxn02380 | beta-D-Glucose 6-phosphate ketol-isomerase | beta-D-Glucose 6-phosphate <=> D-fructose-6-phosphate | EC 5.3.1.9; dG'0 0.7 +/- 0.3 kcal/mol (openTECR)
2. rxn11728 | 1,5-anhydro-D-mannitol:NADP+ oxidoreductase | NADP + 1,5-Anhydro-D-mannitol <=> NADPH + H+ + 1,5-Anhydro-D-fructose | EC 1.1.1.292; dG'0 2.2 +/- 0.4 kcal/mol (eQuilibrator)
3. rxn35591 | 1,5-anhydro-D-mannitol:NADP+ oxidoreductase | NAD + 1,5-Anhydro-D-mannitol <=> NADH + H+ + 1,5-Anhydro-D-fructose | EC 1.1.1.292; dG'0 2.2 +/- 0.4 kcal/mol (eQuilibrator)
4. rxn16885 | 1,5-anhydro-D-mannitol:NADP+ oxidoreductase | 1,5-Anhydro-D-mannitol + NAD-P-OR-NOP <=> H+ + 1,5-Anhydro-D-fructose + NADH-P-OR-NOP | EC 1.1.1.292
5. rxn20522 | glucose-6-phosphate isomerase | beta-D-Glucose 6-phosphate <=> beta-D-Fructose 6-phosphate | EC 5.3.1.9; dG'0 0.7 +/- 0.3 kcal/mol (openTECR)
6. rxn33838 | Glucose 6 Phosphate Isomerase | D-glucose-6-phosphate <=> beta-D-Fructose 6-phosphate | EC 5.3.1.9; dG'0 0.7 +/- 0.3 kcal/mol (openTECR)
7. rxn15270 | D-mannose-6-phosphate aldose-ketose-isomerase | D-mannose-6-phosphate <=> beta-D-Fructose 6-phosphate | EC 5.3.1.8; dG'0 0.7 +/- 0.3 kcal/mol (openTECR)
8. rxn23353 | RXN-13064.c | O2 + 1,5-Anhydro-D-mannitol + Reduced-Flavoproteins <=> H2O + H+ + MANNOSE + Oxidized-Flavoproteins | EC 1.14.14.1
9. rxn20176 | mannokinase | ATP + MANNOSE <=> ADP + H+ + D-mannose-6-phosphate | EC 2.7.1.7; dG'0 -5.4 +/- 0.5 kcal/mol (eQuilibrator)
10. rxn00975 | ATP:D-mannose 6-phosphotransferase | ATP + D-Mannose <=> ADP + H+ + D-mannose-6-phosphate | EC 2.7.1.1, 2.7.1.7; dG'0 -3.3 +/- 0.3 kcal/mol (openTECR)
11. rxn47594 | unnamed reaction | O2 + 1,5-Anhydro-D-mannitol + Reduced flavin <=> H2O + H+ + D-Mannose + Flavin

Classes: Generation of Precursor Metabolite and Energy

Contains: D-mannose degradation; D-sorbitol biosynthesis I; mannitol biosynthesis